Pathway figure: Short range signalling between the germline stem cells and their niche, which consists of the hub cells and the cyst stem cells
Paper: Stem cell autotomy and niche interaction in different systems. David C Dorn, et al. World J Stem Cells. 2015 Jul 26;7(6):922-944. PMC4515436, F4
Possible Homo sapiens genes, matched automatically to the figure's text: GSC, CDH1, EGFR, SMO

Caption: Short range signalling between the germline stem cells and their niche, which consists of the hub cells and the cyst stem cells. The hub cells secrete the ligand Upd, which activates JAK/STAT signalling in GSCs and CySCs. Whereas JAK/STAT activation is sufficient for CySC maintenance and self-renewal, GSC self-renewal requires additional signals. Hub cells and CySCs secrete the ligands Gbb and Dpp, which activate BMP in GSCs. BMP suppresses the transcription of Bam that inhibits the differentiation of GSCs to gonialblasts. BMP activation in GSCs is also supports by Gbb and Dpp produced by the CySCs. Gbb and Dpp in CySCs are conceivably activated by STAT and/or Zfh1 and Chinmo. Hub cells also secrete the ligand Hh (hedge hog), which supports CySC self-renewal in addition to, but independently of, JAK/STAT activity. Hh binds to the transmembrane receptor PTC (patched) of CySC, which releases Smo (smoothened) from repression. This leads to the activation of the transcription factor Ci (cubitus interruptus), which activates the transcription of target genes that support maintenance and self-renewal of CySCs besides JAK/STAT activity. The Hh signalling pathway in CySCs may also affect Zfh1 and, via Gbb/Dpp, influence BMP signalling in GSCs. Thus, Hh signalling in the testis niche apparently has a dual role. CC: Cyst cell; GSCs: Germline stem cells; CySCs: Cyst stem cells.
